8-(4-chloro-phenylthio)-2'-O-methyladenosine-3'-5'-cyclic monophosphate
Rattus norvegicus, Comparative Toxicogenomics Database, MeSH C473217

8-(4-chloro-phenylthio)-2'-O-methyladenosine-3'-5'-cyclic monophosphate results in increased phosphorylation of protein:
- Akt1 (PMID 18276108)
- Prkaa1 (PMID 19167487)

8-(4-chloro-phenylthio)-2'-O-methyladenosine-3'-5'-cyclic monophosphate results in decreased phosphorylation of protein:
- Pten (PMID 18056380)

8-(4-chloro-phenylthio)-2'-O-methyladenosine-3'-5'-cyclic monophosphate results in increased activity of protein:
- Pten (PMID 18056380)

8-(4-chloro-phenylthio)-2'-O-methyladenosine-3'-5'-cyclic monophosphate results in increased expression of protein:
- Rapgef3 (PMID 18276108)

Effects on cell and tissue processes:
- 2-(4-morpholinyl)-8-phenyl-4H-1-benzopyran-4-one inhibits the reaction [8-(4-chloro-phenylthio)-2'-O-methyladenosine-3'-5'-cyclic monophosphate inhibits the reaction [Nitroprusside results in increased apoptotic process]], in Embryo, Mammalian, Heart, Cell Line (PMID 18276108)
- 8-(4-chloro-phenylthio)-2'-O-methyladenosine-3'-5'-cyclic monophosphate inhibits the reaction [Nitroprusside results in increased apoptotic process], in Embryo, Mammalian, Heart, Cell Line (PMID 18276108)
- 8-(4-chloro-phenylthio)-2'-O-methyladenosine-3'-5'-cyclic monophosphate results in increased negative regulation of phagocytosis, in Lung, Macrophages, Alveolar (PMID 18056380)
- oxodiperoxo(pyridine-2-carboxylate)vanadate(V) inhibits the reaction [8-(4-chloro-phenylthio)-2'-O-methyladenosine-3'-5'-cyclic monophosphate results in increased negative regulation of phagocytosis], in Lung, Macrophages, Alveolar (PMID 18056380)
